tri-(2-chloroisopropyl)phosphate
Homo sapiens, Comparative Toxicogenomics Database, MeSH C072782

Tri-(2-chloroisopropyl)phosphate results in increased expression of mRNA:
- CPT2, DGAT1, SREBF1, SREBF2 (PMID 30966736)
- C5AR1, EBI3, P2RX7 (PMID 29143341)
- CYP11A1, CYP19A1, HSD3B2 (PMID 22446829)
- TP53 (PMID 25510514)

Tri-(2-chloroisopropyl)phosphate results in decreased expression of mRNA:
- CYP17A1, SULT1E1, SULT2A1 (PMID 22446829)
- C7, HPX (PMID 29143341)
- CPT1A (PMID 30966736)

Tri-(2-chloroisopropyl)phosphate results in decreased expression of protein:
- PPARA, PPARG (PMID 30966736)

Tri-(2-chloroisopropyl)phosphate results in increased activity of protein:
- NR1I2 (PMID 24051214)

Tri-(2-chloroisopropyl)phosphate binds to gene:
- TP53 (PMID 25510514)

Interactions in context:
- [tris(2-butoxyethyl) phosphate co-treated with tri-(2-chloroisopropyl)phosphate co-treated with tris(1,3-dichloro-2-propyl)phosphate co-treated with santicizer 148 co-treated with 2-ethylhexyldiphenylphosphate co-treated with tributyl phosphate] results in increased expression of CYP11A1 mRNA (PMID 38603619)
- [tris(2-butoxyethyl) phosphate co-treated with tri-(2-chloroisopropyl)phosphate co-treated with tris(1,3-dichloro-2-propyl)phosphate co-treated with santicizer 148 co-treated with 2-ethylhexyldiphenylphosphate co-treated with tributyl phosphate] results in increased expression of CYP19A1 mRNA (PMID 38603619)
- [tris(2-butoxyethyl) phosphate co-treated with tri-(2-chloroisopropyl)phosphate co-treated with tris(1,3-dichloro-2-propyl)phosphate co-treated with santicizer 148 co-treated with 2-ethylhexyldiphenylphosphate co-treated with tributyl phosphate] inhibits the reaction [Bucladesine results in increased expression of HMGCR mRNA] (PMID 38603619)
- [tris(2-butoxyethyl) phosphate co-treated with tri-(2-chloroisopropyl)phosphate co-treated with tris(1,3-dichloro-2-propyl)phosphate co-treated with santicizer 148 co-treated with 2-ethylhexyldiphenylphosphate co-treated with tributyl phosphate] inhibits the reaction [Bucladesine results in increased expression of STAR mRNA] (PMID 38603619)
- [tris(2-butoxyethyl) phosphate co-treated with tri-(2-chloroisopropyl)phosphate co-treated with tris(1,3-dichloro-2-propyl)phosphate co-treated with santicizer 148 co-treated with 2-ethylhexyldiphenylphosphate co-treated with tributyl phosphate] results in increased expression of STAR mRNA (PMID 38603619)

Effects on cell and tissue processes:
- tri-(2-chloroisopropyl)phosphate results in decreased cellular metabolic process, in Leukocytes, Mononuclear (PMID 29945461)
- tri-(2-chloroisopropyl)phosphate affects leukocyte degranulation, in Leukocytes, Mononuclear (PMID 29945461)
- tri-(2-chloroisopropyl)phosphate results in increased lysosome, in Hep G2 Cells, Lysosomes (PMID 38518089)
- tri-(2-chloroisopropyl)phosphate results in increased mitochondrial depolarization, in Endothelium, Vascular (PMID 33641188)
- tri-(2-chloroisopropyl)phosphate results in increased mitochondrion, in Hep G2 Cells, Mitochondria (PMID 38518089)
- tri-(2-chloroisopropyl)phosphate results in increased necrotic cell death, in Leukocytes, Mononuclear (PMID 29945461)
- [sodium arsenite affects organophosphate metabolic process] which results in increased abundance of tri-(2-chloroisopropyl)phosphate, in Hep G2 Cells (PMID 38734222)
- tri-(2-chloroisopropyl)phosphate results in decreased positive regulation of cell population proliferation, in Endothelium, Vascular (PMID 33641188)
- tri-(2-chloroisopropyl)phosphate results in increased positive regulation of DNA damage checkpoint, in Endothelium, Vascular (PMID 33641188)
- [[tris(2-butoxyethyl) phosphate co-treated with tri-(2-chloroisopropyl)phosphate co-treated with tris(1,3-dichloro-2-propyl)phosphate co-treated with santicizer 148 co-treated with 2-ethylhexyldiphenylphosphate co-treated with tributyl phosphate] results in increased positive regulation of estradiol secretion] which results in increased abundance of Estradiol, in Granulosa Cells, Cell Line, Tumor (PMID 38603619)
- [[tris(2-butoxyethyl) phosphate co-treated with tri-(2-chloroisopropyl)phosphate co-treated with tris(1,3-dichloro-2-propyl)phosphate co-treated with santicizer 148 co-treated with 2-ethylhexyldiphenylphosphate co-treated with tributyl phosphate] results in increased positive regulation of progesterone secretion] which results in increased abundance of Progesterone, in Granulosa Cells, Cell Line, Tumor (PMID 38603619)
- tri-(2-chloroisopropyl)phosphate results in increased positive regulation of reactive oxygen species biosynthetic process, in Endothelium, Vascular (PMID 33641188)
- [[tris(2-butoxyethyl) phosphate co-treated with tri-(2-chloroisopropyl)phosphate co-treated with tris(1,3-dichloro-2-propyl)phosphate co-treated with santicizer 148 co-treated with 2-ethylhexyldiphenylphosphate co-treated with tributyl phosphate] results in increased positive regulation of reactive oxygen species biosynthetic process] which results in increased abundance of Reactive Oxygen Species, in Granulosa Cells, Cell Line, Tumor (PMID 38603619)
- [tri-(2-chloroisopropyl)phosphate affects reactive oxygen species metabolic process] which results in decreased abundance of Reactive Oxygen Species, in Hep G2 Cells (PMID 38518089)
- tri-(2-chloroisopropyl)phosphate affects regulation of cell size, in Leukocytes, Mononuclear (PMID 29945461)
- tri-(2-chloroisopropyl)phosphate results in decreased triglyceride homeostasis, in Hep G2 Cells (PMID 30966736)
- [tri-(2-chloroisopropyl)phosphate results in decreased triglyceride homeostasis] which results in increased abundance of Triglycerides, in Hep G2 Cells (PMID 30966736)
